L-4-Hydroxyphenylglycine (cpd09094) in ModelSEED biochemistry

formula C8H9NO3, charge 0, mass 167.0; SMILES [NH3+][C@H](C(=O)[O-])c1ccc(O)cc1; InChIKey LJCWONGJFPCTTL-ZETCQYMHSA-N

Synonyms: (S)-4-hydroxyphenylglycine; L-(4-hydroxyphenyl)glycine

KEGG C12323; MetaCyc CPD-16508

Formed in:
- L-Tyrosine + 4-Hydroxybenzoylformate <=> p-hydroxyphenylpyruvate + L-4-Hydroxyphenylglycine (rxn04475, EC 2.6.1.103)
Consumed in:
- H2O + 5 ATP + L-Arginine + L-Serine + 3 L-4-Hydroxyphenylglycine => 5 PPi + 5 AMP + 6 H+ + L-4-hydroxyphenylglycine-L-arginyl-D-4-hydroxyphenylglycine-L-seryl-L 4-hydroxyphenylglycine (rxn48266)